Reaction: N-acetyl-D-glucosamine (MNXM1105935) + ATP (MNXM3) = N-acetyl-beta-D-glucosamine 6-phosphate (MNXM1364174) + H(+) (MNXM1) + ADP (MNXM40333)
Mass and charge balanced.

The same reaction in each source database:
- BiGG: N-Acetyl-D-glucosamine 6-phosphate + ADP C10H12N5O10P2 + H+ = N-Acetyl-D-glucosamine + ATP C10H12N5O13P3
- KEGG: ATP + N-Acetyl-D-glucosamine <=> ADP + N-Acetyl-D-glucosamine 6-phosphate
- MetaCyc: N-acetyl-D-glucosamine + ATP => N-acetyl-D-glucosamine 6-phosphate + H+ + ADP
- Rhea: N-acetyl-D-glucosamine + ATP = N-acetyl-D-glucosamine 6-phosphate + ADP + H(+)
- ModelSEED: ATP + N-Acetyl-D-glucosamine = ADP + H+ + N-Acetyl-D-glucosamine 6-phosphate
- ModelSEED: ATP + N-acetyl-D-glucosamine = ADP + H+ + N-Acetyl-D-glucosamine 6-phosphate
- VMH: ATP + N-acetyl-D-glucosamine => h + ADP + N-acetyl-D-glucosamine 6-phosphate(2-)

Names: N-acetylglucosamine kinase; ATP:N-acetyl-D-glucosamine 6-phosphotransferase; R01201
EC numbers: 2.7.1.59 (N-acetylglucosamine kinase)
Source identifiers: BiGG ACGAMK, KEGG R01201, MetaCyc N-ACETYLGLUCOSAMINE-KINASE-RXN, Rhea 17417, ModelSEED rxn00892, ModelSEED rxn44038, VMH ACGAMK
MetaNetX MNXR190109
